One subsystem of Published model iRS1597, a genome-scale metabolic model of Arabidopsis thaliana: 19 reactions and 29 genes.
The model file names no subsystems; reactions are grouped by the subsystem or pathway that their identifiers have in BiGG, VMH, KEGG or MetaCyc, so a group may be only a fragment of its pathway.

- AMP + 2 H+ + 5-Phospho-alpha-D-ribose 1-diphosphate ⇌ ATP + D-Ribose 5-phosphate in the cytoplasm. ATP:D-ribose-5-phosphate diphosphotransferase, encoded by PRS2 [AT1G32380] or AT2G35390 or AT2G44530.
- D-Ribulose 5-phosphate ⇌ D-Ribose 5-phosphate in the cytoplasm. D-ribose-5-phosphate aldose-ketose-isomerase, encoded by RSW10 [AT1G71100] and RPI2 [AT2G01290] and EMB3119 [AT3G04790] and RSW10 [AT1G71100] and RPI2 [AT2G01290] and EMB3119 [AT3G04790].
- D-Ribose 5-phosphate + D-Xylulose 5-phosphate ⇌ D-Glyceraldehyde 3-phosphate + Sedoheptulose 7-phosphate in the cytoplasm. Sedoheptulose-7-phosphate:D-glyceraldehyde-3-phosphate, encoded by AT3G60750.
- D-Erythrose 4-phosphate + beta-D-Fructose 6-phosphate ⇌ D-Glyceraldehyde 3-phosphate + Sedoheptulose 7-phosphate in the cytoplasm. sedoheptulose-7-phosphate:D-glyceraldehyde-3-phosphate, no gene assigned.
- D-Xylulose 5-phosphate + D-Erythrose 4-phosphate ⇌ D-Glyceraldehyde 3-phosphate + beta-D-Fructose 6-phosphate in the cytoplasm. beta-D-Fructose 6-phosphate:D-glyceraldehyde-3-phosphate, encoded by AT3G60750.
- NADP+ + 6-Phospho-D-gluconate → NADPH + CO2 + D-Ribulose 5-phosphate in the plastid. 6-phospho-D-gluconate:NADP+ 2-oxidoreductase (decarboxylating), encoded by AT1G64190 and AT3G02360 and AT5G41670.
- D-Ribulose 5-phosphate ⇌ D-Ribose 5-phosphate in the plastid. D-ribose-5-phosphate aldose-ketose-isomerase, encoded by RSW10 [AT1G71100] and RPI2 [AT2G01290] and EMB3119 [AT3G04790] and RSW10 [AT1G71100] and RPI2 [AT2G01290] and EMB3119 [AT3G04790].
- D-Ribose 5-phosphate + D-Xylulose 5-phosphate ⇌ D-Glyceraldehyde 3-phosphate + Sedoheptulose 7-phosphate in the plastid. Sedoheptulose-7-phosphate:D-glyceraldehyde-3-phosphate, encoded by AT2G45290 and AT3G60750.
- D-Erythrose 4-phosphate + beta-D-Fructose 6-phosphate ⇌ D-Glyceraldehyde 3-phosphate + Sedoheptulose 7-phosphate in the plastid. sedoheptulose-7-phosphate:D-glyceraldehyde-3-phosphate, encoded by AT1G12230 and TRA2 [AT5G13420].
- D-Xylulose 5-phosphate + D-Erythrose 4-phosphate ⇌ D-Glyceraldehyde 3-phosphate + beta-D-Fructose 6-phosphate in the plastid. beta-D-Fructose 6-phosphate:D-glyceraldehyde-3-phosphate, encoded by AT2G45290 and AT3G60750.
- D-Xylulose 5-phosphate ⇌ D-Ribulose 5-phosphate in the plastid. D-Ribulose-5-phosphate 3-epimerase, encoded by RPE [AT5G61410].
- D-Xylulose 5-phosphate ⇌ D-Ribulose 5-phosphate in the cytoplasm. D-Ribulose-5-phosphate 3-epimerase, encoded by AT1G63290 and AT3G01850 and RPE [AT5G61410].
- ADP + 2 H+ + 6-Phospho-D-gluconate → ATP + D-Gluconic acid in the cytoplasm. ATP:D-Gluconate 6-phosphotransferase, encoded by AT2G16790.
- H+ + 6-Phospho-D-gluconate ⇌ H2O + D-Glucono-1,5-lactone 6-phosphate in the cytoplasm. 6-Phospho-D-glucono-1,5-lactone lactonohydrolase, encoded by PGL1 [AT1G13700] or PGL2 [AT3G49360] or PGL4 [AT5G24410] or PGL5 [AT5G24420].
- H+ + 6-Phospho-D-gluconate ⇌ H2O + D-Glucono-1,5-lactone 6-phosphate in the plastid. 6-Phospho-D-glucono-1,5-lactone lactonohydrolase, encoded by PGL1 [AT1G13700] or PGL2 [AT3G49360] or EMB2024 [AT5G24400].
- NADP+ + beta-D-Glucose 6-phosphate → NADPH + H+ + D-Glucono-1,5-lactone 6-phosphate in the cytoplasm. beta-D-Glucose-6-phosphate:NADP+ 1-oxoreductase, encoded by G6PD5 [AT3G27300] or G6PD6 [AT5G40760].
- NADP+ + beta-D-Glucose 6-phosphate → NADPH + H+ + D-Glucono-1,5-lactone 6-phosphate in the plastid. beta-D-Glucose-6-phosphate:NADP+ 1-oxoreductase, encoded by G6PD4 [AT1G09420] or G6PD3 [AT1G24280] or G6PD2 [AT5G13110] or G6PD1 [AT5G35790].
- ATP + Deoxyribose ⇌ ADP + 2 H+ + 2-Deoxy-D-ribose 5-phosphate in the cytoplasm. Deoxyribokinase, encoded by AT1G17160.
- 2-Deoxy-D-ribose 5-phosphate ⇌ 2-Deoxy-D-ribose 1-phosphate in the cytoplasm. 2-Deoxy-D-ribose 1-phosphate 1,5-phosphomutase, no gene assigned.

Genes: PRS2, AT2G35390, AT2G44530, RSW10, RPI2, EMB3119, AT1G64190, AT3G02360, AT5G41670, AT1G63290, AT3G01850, RPE, AT3G60750, AT2G45290, AT2G16790, AT1G12230, TRA2, PGL1, PGL2, PGL4, PGL5, EMB2024, G6PD5, G6PD6, G6PD4, G6PD3, G6PD2, G6PD1, AT1G17160

Subsystem: Pentose phosphate pathway